Drug: Zotiraciclib (USAN)
KEGG drug D11599

Properties:
* Formula: C23H24N4O
* Exact mass: 372.1950
* Mol weight: 372.46

Efficacy:
* Antineoplastic

Targets:
* CDK1
* CDK2
* CDK7
* CDK9
* JAK2
* FLT3 (CD135)

Pathways of the targets:
* Cell cycle (hsa04110)
* PI3K-Akt signaling pathway (hsa04151)
* Hematopoietic cell lineage (hsa04640)
* Pathways in cancer (hsa05200)

Class:
* Antineoplastic
* DG03138  CDK inhibitor
* Anti-inflammatory
* DG01985  Disease modifying anti-rheumatic drug (DMARD)
* DG02020  JAK inhibitor

Classification:
* Drug groups > Antineoplastic > DG03138  CDK inhibitor > DG03058  Zotiraciclib
* Drug groups > Anti-inflammatory > DG01985  Disease modifying anti-rheumatic drug (DMARD) > DG02020  JAK inhibitor > DG03058  Zotiraciclib
* Target-based classification of drugs > Protein kinases > Serine/threonine kinases > CMGC group > CDK1
* Target-based classification of drugs > Protein kinases > Serine/threonine kinases > CMGC group > CDK2
* Target-based classification of drugs > Protein kinases > Serine/threonine kinases > CMGC group > CDK7
* Target-based classification of drugs > Protein kinases > Serine/threonine kinases > CMGC group > CDK9
* Target-based classification of drugs > Protein kinases > Receptor tyrosine kinases (RTK) > PDGFR family > FLT3 (CD135)
* Target-based classification of drugs > Protein kinases > Non-receptor tyrosine kinases > JAK family > JAK2

Comment:
* Treatment of solid and hematologic tumors
* Chemical structure group: DG03058

Cross-references:
* CAS: 1204918-72-8
* PubChem: 405226466
